Variant: IGH-MMSET fusion
KEGG variant 7468v1, Homo sapiens
Type: 
Gene: NSD2  nuclear receptor binding SET domain protein 2

## Variations
* translocation t(4;14)(p16;q32)

## Networks
* Transcription (cancer) (nt06240)

## Diseases
* Multiple myeloma (H00010)

## References
* Bergsagel PL and Kuehl WM. Chromosome translocations in multiple myeloma. Oncogene 20:5611-22 (2001) PMID:11607813
* Lombardi L et al. Molecular characterization of human multiple myeloma cell lines by integrative genomics: insights into the biology of the disease. Genes Chromosomes Cancer 46:226-38 (2007) PMID:17171682
